Kinetic measurements of one enzymatic reaction
Homo sapiens: unspecific monooxygenase (EC 1.14.14.1), CYP2C9 (P11712). Source: Identification and Functional Assessment of a New CYP2C9 Allelic Variant CYP2C9*59 (PMID 25994031).
  - forward direction; tissue blood; cofactor Heme; rate law Michaelis-Menten; recombinant; pH 7.5, 37 °C; concentration(unknown compound) 4e-08 to 2e-07 M, Km(Diclofenac) 4.73e-06 ± 4e-08 M, concentration(Diclofenac) 1e-06 to 0.0001 M, Vmax/Km(Diclofenac) 6.05e+04 ± 2667 M^-1 s^-1, Vmax 0.286 ± 0.009833 mol s^-1 mol^-1
  - forward direction; tissue blood; cofactor Heme; rate law Michaelis-Menten; recombinant; pH 7.5, 37 °C; concentration(Diclofenac) 1e-06 to 0.0001 M, Vmax/Km(Diclofenac) 2.333e+04 ± 166.7 M^-1 s^-1, concentration(unknown compound) 4e-08 to 2e-07 M, Km(Diclofenac) 1.1e-05 ± 6.4e-07 M, Vmax 0.2572 ± 0.01233 mol s^-1 mol^-1
  - forward direction; tissue blood; cofactor Heme; rate law Michaelis-Menten; recombinant; pH 7.5, 37 °C; concentration(unknown compound) 4e-08 to 2e-07 M, concentration(Diclofenac) 1e-06 to 0.0001 M, Vmax 0.05067 ± 0.002333 mol s^-1 mol^-1, Km(Diclofenac) 4.59e-06 ± 8.1e-07 M, Vmax/Km(Diclofenac) 1.133e+04 ± 2500 M^-1 s^-1
Homo sapiens: cholesterol 24-hydroxylase (EC 1.14.14.25), CYP46A1 (Q9Y6A2). Source: Broad substrate specificity of human cytochrome P450 46A1 which initiates cholesterol degradation in the brain (PMID 14640697).
  - forward direction; tissue brain; rate law Michaelis-Menten; recombinant; pH 7.2, 37 °C; kcat 0.00095 mol s^-1 mol^-1, concentration(unknown compound) 5e-07 M, concentration(NADPH) 0.001 M, concentration(Diclofenac) 0.0001 M

Reaction: H+ + NADPH + O2 + Diclofenac <-> H2O + NADP+ + 4'-Hydroxydiclofenac (SABIO-RK)